Type: synthetic organic

Targets:
1.  (pIC50 7.3; plasmodium falciparum k1; Lactate dehydrogenase (pLDH) assay; PMID 32258933)
2.  (pIC50 7.2; plasmodium falciparum nf54; Lactate dehydrogenase (pLDH) assay; PMID 32258933)

Ligand: compound 3 [PMID: 32258933]